Organism: Pseudomonas aeruginosa LESB58
EC: 3.2.1.52

## Function
Plays a role in peptidoglycan recycling by cleaving the terminal beta-1,4-linked N-acetylglucosamine (GlcNAc) from peptide-linked peptidoglycan fragments, giving rise to free GlcNAc, anhydro-N-acetylmuramic acid and anhydro-N-acetylmuramic acid-linked peptides.

## Reactions catalysed
Water + Chitobiose => 2 N-Acetyl-D-glucosamine

Enzyme or complex: beta N-acetyl-glucosaminidase (Beta-hexosaminidase, nagZ, UniProt B7UYS5)